MNXR206010: reaction in the MetaNetX namespace

Reaction: Losartan-M5 (MNXM1560667) [side 1] = Losartan-M5 (MNXM1560667) [side 2]
Mass and charge balanced. Transport between compartments.

The same reaction in each source database:
- VMH LSTNM5itr: Losartan-M5 [cytosol] => Losartan-M5 [endoplasmic reticulum]
- VMH LSTNM5tev: Losartan-M5 [cytosol] => Losartan-M5 [extracellular]
